Compound: 2,2',3,3',6,6'-Hexachloro-4-biphenylol
KEGG compound C14197
Also called: 4-Hydroxy-PCB 136

## Properties
* Formula: C12H4Cl6O
* Exact mass: 373.8393
* Mol weight: 376.8776

## Cross-references
* CAS: 74443-60-0
* PubChem: 7847007
* ChEBI: 34198
* NIKKAJI: J2.788.213G
